Pyruvaldehyde
Sus scrofa, Comparative Toxicogenomics Database, MeSH D011765

Pyruvaldehyde affects the folding of protein:
- GOT1 (PMID 12559987)

Pyruvaldehyde affects the glycation of protein:
- GOT1 (PMID 12559987)

Pyruvaldehyde results in decreased activity of protein:
- GOT1 (PMID 12559987)
